DDB2 (damage-specific DNA binding protein 2, 48kDa)
Signalling relations curated in SPIKE. Organism: Homo sapiens.

- Member of: DDB1-2-CUL4A (complex); DDB1-2 (XPE) (complex)
- Upstream: DDB1-CUL4A inhibits (-) DDB2 by ubiquitination [Lovejoy 2006, PMID 16940174]
- Upstream: CLSPN activates (+) DDB2 by physical interaction [Praetorius-Ibba 2007, PMID 17196446]
- Upstream: E2F1 activates (+) DDB2 by transcription regulation [Prost 2007, PMID 17173070] [Lin 2009, PMID 19376752]
- Upstream: MAPK14 inhibits (-) DDB2 by phosphorylation [Zhao 2008, PMID 18806262]
- Upstream: DDB1-2-CUL4A inhibits (-) DDB2 by ubiquitination [Hannah 2009, PMID 19231300]
- Upstream: ABL1 inhibits (-) DDB2 by phosphorylation [Cong 2002, PMID 12107171] [Colicelli 2010, PMID 20841568]
- Upstream: TP53 activates (+) DDB2 by transcription regulation [Tan T 2002, PMID 11971958]
- Downstream: DDB2 inhibits (-) CDKN1A by ubiquitination [Wang 2006, PMID 16678110]
- Downstream: DDB2 activates (+) the regulation of DDB1-2 (XPE) by DNA helix distortion by physical interaction, acting on DNA helix distortion [Alekseev 2008, PMID 18936169]
- Downstream: DDB2 activates (+) the regulation of SMARCA4 by XPC by physical interaction, acting on XPC [Zhao 2009, PMID 19740755]
- Interacts with: CLSPN (IP) [PMID 17196446]; EP300 (IP) [PMID 11425514]; CUL4A (Y2H) [PMID 15882621, 17145710]; HDAC1 (IP) [PMID 16189514]; DDB1 (Y2H) [PMID 17145710, 18936169]; CUL4B (Y2H) [PMID 16964240, 17145710]